Reaction: 1-[3-(dimethylamino)propyl]-1-(4-fluorophenyl)-1,3-dihydro-2-benzofuran-5-carbonitrile [side 1] = 1-[3-(dimethylamino)propyl]-1-(4-fluorophenyl)-1,3-dihydro-2-benzofuran-5-carbonitrile [side 2]
Mass and charge balanced. Transport between compartments.
Compounds:
- 1-[3-(dimethylamino)propyl]-1-(4-fluorophenyl)-1,3-dihydro-2-benzofuran-5-carbonitrile (MNXM146538; chebi:77397), C20H21FN2O, charge 0, SMILES CN(C)CCCC1(C2=CC=C(F)C=C2)OCC2=C1C=CC(C#N)=C2

The same reaction in each source database:
- BiGG: Citalopram [cytosol] = Citalopram [extracellular]
- BiGG: Citalopram [model boundary] = Citalopram [extracellular]
- ModelSEED: Citalopram [outside] = Citalopram [inside]

Names: Citalopram transport (extracellular); Citalopram exchange; citalopram transport (extracellular); R_CITALt; citalopram transport

Source identifiers: BiGG CITALt, BiGG EX_cital_e, ModelSEED rxn34422
MetaNetX MNXR180654
